iEC1372_W3110: Inorganic Ion Transport and Metabolism
Organism: Escherichia coli str. K-12 substr. W3110
112 reactions and 82 genes.
The model file names no subsystems; reactions are grouped by the subsystem or pathway that their identifiers have in BiGG, VMH, KEGG or MetaCyc, so a group may be only a fragment of its pathway.

- Silver [cytosol] + H+ [extracellular space] => Silver [extracellular space] + H+ [cytosol]. Silver transport out via proton antiport, encoded by Y7U_RS02965 and Y7U_RS02970 and Y7U_RS02975 and Y7U_RS02980. MetaNetX MNXR95620.
- 2 Aerobactin + FADH2 => 2 Aerobactin minus Fe3 + FAD + 2 Fe2+ + 2 H+ in the cytosol. Aerobactin reductase, no gene assigned. MetaNetX MNXR95924.
- Aerobactin minus Fe3 [cytosol] + H+ [periplasm] => Aerobactin minus Fe3 [periplasm] + H+ [cytosol]. Aerobactin secretion (to periplasm), no gene assigned. MetaNetX MNXR95931.
- Fe2+ [cytosol] + H+ [periplasm] => Fe2+ [periplasm] + H+ [cytosol]. Iron (Fe+2) transport out via proton antiport (periplasm), encoded by fieF. Rhea 29441, 29439; MetaNetX MNXR99506.
- Fe2+ [periplasm] => Fe2+ [cytosol]. Iron (+2) transport in via permease (no H+), encoded by Y7U_RS15760. Rhea 28488, 28487; MetaNetX MNXR99505.
- 4 Fe2+ + 4 H+ + O2 => 4 Iron (Fe3+) + 2 H2O in the periplasm. Ferroxidase (EC 1.16.3.1), encoded by Y7U_RS00625. Rhea 11437, 11149; KEGG R00078; MetaNetX MNXR99561.
- ATP [cytosol] + Iron (Fe3+) [periplasm] + H2O [cytosol] => ADP [cytosol] + Iron (Fe3+) [cytosol] + H+ [cytosol] + Phosphate [cytosol]. Iron (III) transport via ABC system (periplasm to cytoplasm) (EC 3.6.3.30), no gene assigned. Rhea 12335, 12332; MetaNetX MNXR99525.
- ATP [cytosol] + Fe2+ [periplasm] + H2O [cytosol] => ADP [cytosol] + Fe2+ [cytosol] + H+ [cytosol] + Phosphate [cytosol]. Iron (II) transport via ABC system (periplasm), encoded by feoB. MetaNetX MNXR99504.
- Fe2+ [periplasm] + H+ [periplasm] => Fe2+ [cytosol] + H+ [cytosol]. Iron (II) transport in via proton symport (periplasm), encoded by Y7U_RS12515. Rhea 29579, 29582; MetaNetX MNXR99501.
- 2 Aerobactin + Reduced FMN => 2 Aerobactin minus Fe3 + 2 Fe2+ + FMN + 2 H+ in the cytosol. Aerobactin reductase, no gene assigned. MetaNetX MNXR95925.
- 2 Aerobactin + Reduced riboflavin => 2 Aerobactin minus Fe3 + 2 Fe2+ + 2 H+ + Riboflavin in the cytosol. Aerobactin reductase, no gene assigned. MetaNetX MNXR95926.
- Aerobactin minus Fe3 + Iron (Fe3+) => Aerobactin in the extracellular space. Aerobactin Fe-loading reaction (spontaneous), spontaneous (no gene). MetaNetX MNXR95928.
- Calcium [cytosol] + H+ [periplasm] => Calcium [periplasm] + H+ [cytosol]. Calcium (Ca+2) transport out via proton antiport (periplasm), encoded by Y7U_RS06355. MetaNetX MNXR96437.
- Calcium [cytosol] + Sodium [periplasm] <=> Calcium [periplasm] + Sodium [cytosol]. Calcium / sodium antiporter (1:1), encoded by Y7U_RS16555. Rhea 29258, 29256; MetaNetX MNXR96460.
- 2 Coprogen + FADH2 => 2 Coprogen unloaded (no Fe(III)) + FAD + 2 Fe2+ + 2 H+ in the cytosol. Coprogen(Fe(III)) reductase, no gene assigned. MetaNetX MNXR96868.
- Coprogen unloaded (no Fe(III)) [cytosol] + H+ [periplasm] => Coprogen unloaded (no Fe(III)) [periplasm] + H+ [cytosol]. Coprogen unloaded secretion, no gene assigned. MetaNetX MNXR96872.
- Coprogen unloaded (no Fe(III)) [periplasm] + H+ [periplasm] => Coprogen unloaded (no Fe(III)) [extracellular space] + H+ [cytosol]. Coprogen unloaded secretion (extracellular), no gene assigned. MetaNetX MNXR96871.
- Coprogen unloaded (no Fe(III)) + Iron (Fe3+) => Coprogen in the extracellular space. Coprogen Fe-loading reaction (spontaneaous), spontaneous (no gene). MetaNetX MNXR96874.
- 2 Coprogen + Reduced FMN => 2 Coprogen unloaded (no Fe(III)) + 2 Fe2+ + FMN + 2 H+ in the cytosol. Coprogen(Fe(III)) reductase, no gene assigned. MetaNetX MNXR96869.
- 2 Coprogen + Reduced riboflavin => 2 Coprogen unloaded (no Fe(III)) + 2 Fe2+ + 2 H+ + Riboflavin in the cytosol. Coprogen(Fe(III)) reductase, no gene assigned. MetaNetX MNXR96870.
- ATP [cytosol] + Cu+ [cytosol] + H2O [cytosol] => ADP [cytosol] + Cu+ [periplasm] + H+ [cytosol] + Phosphate [cytosol]. Copper (Cu +1) ABC transporter (periplasm) (EC 3.6.3.54), encoded by copA. Rhea 25795, 25794; MetaNetX MNXR96949.
- 4 Cu+ + 4 H+ + O2 => 4 Copper + 2 H2O in the periplasm. Cuprous Oxidase (Cu+1) (EC 1.16.3), encoded by Y7U_RS00625. Rhea 30086, 30085; MetaNetX MNXR96948.
- Copper [periplasm] => Copper [cytosol]. Copper transport in via permease (no H+), encoded by Y7U_RS15760. Rhea 28705, 28706; MetaNetX MNXR96951.
- ATP [cytosol] + Copper [cytosol] + H2O [cytosol] => ADP [cytosol] + Copper [periplasm] + H+ [cytosol] + Phosphate [cytosol]. Copper (Cu+2) ABC transporter (periplasm) (EC 3.6.3.4), encoded by zntA. Rhea 10376, 10377; MetaNetX MNXR96950.
- Hydrogen cyanide + Thiosulfate => H+ + Sulfite + Thiocyanate in the periplasm. Cyanide sulfurtransferase (periplasmic) (EC 2.8.1.1), encoded by Y7U_RS06865. Rhea 16883, 16884; KEGG R01931; MetaNetX MNXR138187.
- 2 Chloride [periplasm] + H+ [cytosol] => 2 Chloride [cytosol] + H+ [periplasm]. Chloride transport out via proton antiport (2:1) (periplasm), encoded by Y7U_RS00790 or Y7U_RS08345. Rhea 29569, 29567; MetaNetX MNXR96796.
- ATP [cytosol] + Fe(III)hydroxamate [periplasm] + H2O [cytosol] => ADP [cytosol] + Fe(III)hydroxamate [cytosol] + H+ [cytosol] + Phosphate [cytosol]. Ferric-dicitrate transport via ABC system (periplasm), encoded by Y7U_RS00780 and Y7U_RS00770 and Y7U_RS00775. MetaNetX MNXR99519.
- FADH2 + 2 Fe(III)hydroxamate => FAD + 2 Fe2+ + 2 Fe(III)hydoxamate, unloaded + 2 H+ in the cytosol. Fe(III)hydroxamate reductase, no gene assigned. MetaNetX MNXR99514.
- Fe(III)hydoxamate, unloaded [cytosol] + H+ [periplasm] => Fe(III)hydoxamate, unloaded [periplasm] + H+ [cytosol]. Fe(III)hydroxamate unloaded secretion, no gene assigned. MetaNetX MNXR99517.
- Fe(III)hydoxamate, unloaded [periplasm] + H+ [periplasm] => Fe(III)hydoxamate, unloaded [extracellular space] + H+ [cytosol]. Fe(III)hydroxamate unloaded secretion (extracellular), no gene assigned. MetaNetX MNXR99518.
- Iron (Fe3+) + Fe(III)hydoxamate, unloaded => Fe(III)hydroxamate in the extracellular space. Fe(III) hydroxamate Fe-loading reaction (spontaneaous), spontaneous (no gene). MetaNetX MNXR99520.
- 2 Fe(III)hydroxamate + Reduced FMN => 2 Fe2+ + 2 Fe(III)hydoxamate, unloaded + FMN + 2 H+ in the cytosol. Fe(III)hydroxamate reductase, no gene assigned. MetaNetX MNXR99515.
- 2 Fe(III)hydroxamate + Reduced riboflavin => 2 Fe2+ + 2 Fe(III)hydoxamate, unloaded + 2 H+ + Riboflavin in the cytosol. Fe(III)hydroxamate reductase, no gene assigned. MetaNetX MNXR99516.
- Enterochelin [periplasm] + H+ [periplasm] => Enterochelin [extracellular space] + H+ [cytosol]. Enterochelin transport (secretion periplasm), encoded by tolC. MetaNetX MNXR99548.
- Enterochelin + Iron (Fe3+) => Fe-enterobactin in the extracellular space. Enterobactin Fe(III) binding (spontaneous), spontaneous (no gene). MetaNetX MNXR99547.
- ATP [cytosol] + Generic ferrioxamine-Fe-III [periplasm] + H2O [cytosol] => ADP [cytosol] + Generic ferrioxamine-Fe-III [cytosol] + H+ [cytosol] + Phosphate [cytosol]. Ferroxamine transport via ABC system (periplasm), encoded by Y7U_RS00780 and Y7U_RS00770 and Y7U_RS00775. MetaNetX MNXR143100.
- 2 Generic ferrioxamine-Fe-III + Reduced FMN => 2 Fe2+ + 2 Ferroxamine minus Fe(3) + FMN + 2 H+ in the cytosol. Ferroxamine reductase, encoded by Y7U_RS22755. MetaNetX MNXR143098.
- Ferroxamine minus Fe(3) [cytosol] + H+ [periplasm] => Ferroxamine minus Fe(3) [periplasm] + H+ [cytosol]. Ferroxamine (minus Fe3) secretion (to periplasm), no gene assigned. MetaNetX MNXR99555.
- Ferroxamine minus Fe(3) [periplasm] + H+ [periplasm] => Ferroxamine minus Fe(3) [extracellular space] + H+ [cytosol]. Ferroxamine (minus Fe3) secretion (to extracellular), no gene assigned. MetaNetX MNXR99554.
- Iron (Fe3+) + Ferroxamine minus Fe(3) => Generic ferrioxamine-Fe-III in the extracellular space. Ferroxamine Fe3-loading reaction (spontaneous), spontaneous (no gene). MetaNetX MNXR143101.
- FADH2 + 2 Generic ferrioxamine-Fe-III => FAD + 2 Fe2+ + 2 Ferroxamine minus Fe(3) + 2 H+ in the cytosol. Ferroxamine reductase, encoded by Y7U_RS22755. MetaNetX MNXR143097.
- 2 Generic ferrioxamine-Fe-III + Reduced riboflavin => 2 Fe2+ + 2 Ferroxamine minus Fe(3) + 2 H+ + Riboflavin in the cytosol. Ferroxamine reductase, encoded by Y7U_RS22755. MetaNetX MNXR143099.
- ATP [cytosol] + Ferrichrome [periplasm] + H2O [cytosol] => ADP [cytosol] + Ferrichrome [cytosol] + H+ [cytosol] + Phosphate [cytosol]. Ferrichrome transport via ABC system (periplasm) (EC 3.6.3.34), encoded by Y7U_RS00780 and Y7U_RS00770 and Y7U_RS00775. MetaNetX MNXR99535.
- FADH2 + 2 Ferrichrome => FAD + 2 Fe2+ + 2 Ferrichrome minus Fe(III) + 2 H+ in the cytosol. Ferrichrome reductase, no gene assigned. MetaNetX MNXR99530.
- Ferrichrome minus Fe(III) [cytosol] + H+ [periplasm] => Ferrichrome minus Fe(III) [periplasm] + H+ [cytosol]. Ferrichrome (minus Fe) secretion (to periplasm), no gene assigned. MetaNetX MNXR99534.
- Ferrichrome minus Fe(III) [periplasm] + H+ [periplasm] => Ferrichrome minus Fe(III) [extracellular space] + H+ [cytosol]. Ferrichrome (minus Fe) secretion (to extracellular), no gene assigned. MetaNetX MNXR99533.
- Iron (Fe3+) + Ferrichrome minus Fe(III) => Ferrichrome in the extracellular space. Ferrichrome Fe(III)-loading reaction (spontaneous), spontaneous (no gene). MetaNetX MNXR99536.
- 2 Ferrichrome + Reduced FMN => 2 Fe2+ + 2 Ferrichrome minus Fe(III) + FMN + 2 H+ in the cytosol. Ferrichrome reductase, no gene assigned. MetaNetX MNXR99531.
- 2 Ferrichrome + Reduced riboflavin => 2 Fe2+ + 2 Ferrichrome minus Fe(III) + 2 H+ + Riboflavin in the cytosol. Ferrichrome reductase, no gene assigned. MetaNetX MNXR99532.
- ATP [cytosol] + Fe-enterobactin [periplasm] + H2O [cytosol] => ADP [cytosol] + Fe-enterobactin [cytosol] + H+ [cytosol] + Phosphate [cytosol]. Fe-enterobactin transport via ABC system (periplasm) (EC 3.6.3.34), encoded by Y7U_RS03080 and Y7U_RS03060 and Y7U_RS03070 and Y7U_RS03065. MetaNetX MNXR99546.
- Fe-enterobactin + 3 H2O => 3 2,3-dihydroxybenzoylserine + Iron (Fe3+) + 3 H+ in the cytosol. Enterochelin Esterase (Fe containing), encoded by Y7U_RS03040. Rhea 30114, 30111; MetaNetX MNXR97935.
- FADH2 + 2 Fe-enterobactin => 2 Enterochelin + FAD + 2 Fe2+ + 2 H+ in the cytosol. Fe-enterobactin reduction (Fe(III)-unloading), no gene assigned. MetaNetX MNXR99543.
- Enterochelin + 3 H2O => 3 2,3-dihydroxybenzoylserine + 3 H+ in the cytosol. Enterochelin Esterase (EC 3.1.1), encoded by Y7U_RS03040. Rhea 28021, 28019; MetaNetX MNXR97934.
- 2 Fe-enterobactin + Reduced FMN => 2 Enterochelin + 2 Fe2+ + FMN + 2 H+ in the cytosol. Fe-enterobactin reduction (Fe(III)-unloading), no gene assigned. MetaNetX MNXR99544.
- 2 Fe-enterobactin + Reduced riboflavin => 2 Enterochelin + 2 Fe2+ + 2 H+ + Riboflavin in the cytosol. Fe-enterobactin reduction (Fe(III)-unloading), no gene assigned. MetaNetX MNXR99545.
- Reduced FMN + Isethionic acid + O2 => FMN + Glycolaldehyde + H2O + H+ + Sulfite in the cytosol. FMNH2-dependent monooxygenase (EC 1.14.14.5), encoded by Y7U_RS04855. Rhea 29718, 29715; MetaNetX MNXR99485.
- Reduced FMN + Methanesulfonate + O2 => Formaldehyde + FMN + H2O + H+ + Sulfite in the cytosol. FMNH2-dependent monooxygenase (methanesulfonate) (EC 1.14.14.34, 1.14.14.5), encoded by Y7U_RS04855. Rhea 29307, 29309; KEGG R10206; MetaNetX MNXR99487.
- Ethanesulfonate + Reduced FMN + O2 => Acetaldehyde + FMN + H2O + H+ + Sulfite in the cytosol. FMNH2-dependent monooxygenase (ethanesulfonate), encoded by Y7U_RS04855. Rhea 29730, 29727; MetaNetX MNXR99489.
- Butanesulfonate + Reduced FMN + O2 => Butanal + FMN + H2O + H+ + Sulfite in the cytosol. FMNH2-dependent monooxygenase (butanesulfonate) (EC 1.14.14.5), encoded by Y7U_RS04855. MetaNetX MNXR99491.
- Reduced FMN + O2 + Sulfoacetate => FMN + Glyoxylate + H2O + H+ + Sulfite in the cytosol. FMNH2-dependent monooxygenase (sulfoacetate), encoded by Y7U_RS04855. Rhea 29312, 29311; MetaNetX MNXR99495.
- ATP [cytosol] + Fe(III)dicitrate [periplasm] + H2O [cytosol] => ADP [cytosol] + 2 Citrate [cytosol] + Iron (Fe3+) [cytosol] + H+ [cytosol] + Phosphate [cytosol]. Iron transport from ferric-dicitrate via ABC system (periplasm), encoded by fecB and fecC and fecD and Y7U_RS22285. MetaNetX MNXR99508.
- ATP [cytosol] + Ferric 2,3-dihydroxybenzoylserine [periplasm] + H2O [cytosol] => ADP [cytosol] + Ferric 2,3-dihydroxybenzoylserine [cytosol] + H+ [cytosol] + Phosphate [cytosol]. Ferric 2,3-dihydroxybenzoylserine transport via ABC system (periplasm), encoded by Y7U_RS03080 and Y7U_RS03060 and Y7U_RS03070 and Y7U_RS03065. MetaNetX MNXR99511.
- Ferric 2,3-dihydroxybenzoylserine => 2,3-dihydroxybenzoylserine + Iron (Fe3+) in the cytosol. Release of Fe(III) from ferric 2,3-dihydroxybenzoylserine, no gene assigned. MetaNetX MNXR99510.
- Hydrogen sulfide + 2 O2 => 2 H+ + Sulfate in the cytosol. Hydrogen sulfide oxidation, no gene assigned. MetaNetX MNXR100493.
- ATP [cytosol] + H2O [cytosol] + Mercury charged 2 [cytosol] => ADP [cytosol] + H+ [cytosol] + Mercury charged 2 [periplasm] + Phosphate [cytosol]. Mercury (Hg+2) ABC transporter (periplasm), encoded by zntA. MetaNetX MNXR100623.
- H+ [periplasm] + Mercury charged 2 [cytosol] => H+ [cytosol] + Mercury charged 2 [periplasm]. Mercury (Hg+2) transport out via proton antiport (periplasm), encoded by fieF. MetaNetX MNXR100624.
- 2 H+ [cytosol] + Magnesium [periplasm] <=> 2 H+ [periplasm] + Magnesium [cytosol]. Magnesium (Mg+2) transport in/out via proton antiport (periplasm), no gene assigned. MetaNetX MNXR101508.
- Magnesium [periplasm] => Magnesium [cytosol]. Magnesium (+2) transport in via diffusion, encoded by Y7U_RS17975. Rhea 29827, 29828; MetaNetX MNXR101507.
- ATP [cytosol] + H2O [cytosol] + Magnesium [periplasm] => ADP [cytosol] + H+ [cytosol] + Magnesium [cytosol] + Phosphate [cytosol]. Magnesium (Mg+2) ABC transporter (ubtake, periplasm) (EC 3.6.3.2), encoded by Y7U_RS22060. Rhea 10261, 10262; MetaNetX MNXR101505.
- Nitrous oxide [periplasm] <=> Nitrous oxide [cytosol]. Nitrious oxide transport (diffusion), spontaneous (no gene). MetaNetX MNXR101797.
- H+ [periplasm] + Sodium [cytosol] => H+ [cytosol] + Sodium [periplasm]. Sodium transport out via proton antiport (cytoplasm to periplasm), encoded by Y7U_RS04375 or Y7U_RS06355. Rhea 29422, 29420; MetaNetX MNXR101803.
- Nitric oxide [periplasm] <=> Nitric oxide [cytosol]. NO transport (diffusion), spontaneous (no gene). MetaNetX MNXR101998.
- ATP [cytosol] + H2O [cytosol] + Molybdate [periplasm] => ADP [cytosol] + H+ [cytosol] + Molybdate [cytosol] + Phosphate [cytosol]. Molybdate transport via ABC system (periplasm) (EC 3.6.3.29), encoded by (modA and Y7U_RS03985 and modC) or (Y7U_RS12675 and Y7U_RS12685 and cysW and Y7U_RS17455) or (Y7U_RS12675 and Y7U_RS12690 and Y7U_RS12685 and cysW). Rhea 22020, 22023; MetaNetX MNXR101689.
- Ammonium [periplasm] <=> Ammonium [cytosol]. Ammonia reversible transport (periplasm), encoded by Y7U_RS02325 (can also be spontaneous). Rhea 28749, 28748; MetaNetX MNXR101950.
- 3 H+ [periplasm] + 2 Sodium [cytosol] => 3 H+ [cytosol] + 2 Sodium [periplasm]. Sodium proton antiporter (H:NA is 1.5) (periplasm), encoded by nhaB. Rhea 29249, 29250; MetaNetX MNXR101914.
- 2 H+ [periplasm] + Sodium [cytosol] => 2 H+ [cytosol] + Sodium [periplasm]. Sodium proton antiporter (H:NA is 2) (periplasm), encoded by nhaA. Rhea 29252, 29251; MetaNetX MNXR101915.
- O2 [periplasm] <=> O2 [cytosol]. O2 transport via diffusion (periplasm), spontaneous (no gene). MetaNetX MNXR102090.
- ATP [cytosol] + H2O [cytosol] + Phosphate [periplasm] => ADP [cytosol] + H+ [cytosol] + 2 Phosphate [cytosol]. Phosphate transport via ABC system (uptake, periplasm) (EC 3.6.3.27), encoded by pstA and Y7U_RS18425 and pstC and Y7U_RS18410. Rhea 24441, 24442; MetaNetX MNXR102870.
- H+ [periplasm] + Phosphate [periplasm] <=> H+ [cytosol] + Phosphate [cytosol]. Phosphate reversible transport via symport (periplasm), encoded by Y7U_RS15500 or Y7U_RS19725. Rhea 29939, 29941; MetaNetX MNXR102872.
- Sulfur dioxide [periplasm] <=> Sulfur dioxide [cytosol]. SO2 transport via diffusion (periplasm), spontaneous (no gene). MetaNetX MNXR104456.
- H+ [periplasm] + Selenite [periplasm] => H+ [cytosol] + Selenite [cytosol]. Selenite transport via proton symport (periplasm), encoded by Y7U_RS12675 and Y7U_RS12690 and Y7U_RS12685 and cysW. MetaNetX MNXR104445.
- 4 Reduced glutathione + 2 H+ + Selenite => Selenodiglutathione + Oxidized glutathione + 3 H2O in the cytosol. Selenate glutathione reductase, no gene assigned. Rhea 34906, 34903; KEGG R09367; MetaNetX MNXR104318.
- Selenodiglutathione + H+ + NADPH => Glutathiolselenolate + Reduced glutathione + NADP+ in the cytosol. Selenate glutathione reductase II, no gene assigned. MetaNetX MNXR104319.
- Glutathiolselenolate + NADPH => Reduced glutathione + NADP+ + Selenide in the cytosol. Selenate glutathione reductase III, no gene assigned. MetaNetX MNXR104320.
- Arsenate + 2 Reduced glutathione => Arsenite + Oxidized glutathione + H2O in the cytosol. Arsenate reductase (EC 1.20.4.1), encoded by Y7U_RS19665 and Y7U_RS05560. MetaNetX MNXR96113.
- 2 H+ [periplasm] + Selenate [periplasm] => 2 H+ [cytosol] + Selenate [cytosol]. Selenate transport via proton symport (periplasm), encoded by Y7U_RS12675 and Y7U_RS12690 and Y7U_RS12685 and cysW. MetaNetX MNXR104328.
- Menaquinol 8 + Selenate => H2O + Menaquinone 8 + Selenite in the cytosol. Selenate reductase, encoded by Y7U_RS08320 and Y7U_RS08325 and Y7U_RS08330 and Y7U_RS08335. Rhea 34939, 34940; MetaNetX MNXR104323.
- ATP [cytosol] + H2O [cytosol] + Sulfate [periplasm] => ADP [cytosol] + H+ [cytosol] + Phosphate [cytosol] + Sulfate [cytosol]. Sulfate transport via ABC system (periplasm) (EC 3.6.3.25), encoded by (Y7U_RS12675 and Y7U_RS12690 and Y7U_RS12685 and cysW) or (modA and Y7U_RS03985 and modC) or (Y7U_RS12675 and Y7U_RS12685 and cysW and Y7U_RS17455). Rhea 10192, 10193; MetaNetX MNXR104655.
- H+ [periplasm] + Sulfate [periplasm] => H+ [cytosol] + Sulfate [cytosol]. Sulfate transport in via proton symport (periplasm to cytoplasm), encoded by Y7U_RS06290. Rhea 28575, 28574; MetaNetX MNXR104466.
- ATP [cytosol] + H2O [cytosol] + Tungstate [periplasm] => ADP [cytosol] + H+ [cytosol] + Phosphate [cytosol] + Tungstate [cytosol]. Tungstate transport via ABC system (periplasm) (EC 3.6.3.55), encoded by modA and Y7U_RS03985 and modC. Rhea 35030, 35028; MetaNetX MNXR104978.
- ATP [cytosol] + H2O [cytosol] + Thiosulfate [periplasm] => ADP [cytosol] + H+ [cytosol] + Phosphate [cytosol] + Thiosulfate [cytosol]. Thiosulfate transport via ABC system (periplasm) (EC 3.6.3.25), encoded by (Y7U_RS12675 and Y7U_RS12690 and Y7U_RS12685 and cysW) or (Y7U_RS12675 and Y7U_RS12685 and cysW and Y7U_RS17455). Rhea 29872, 29873; MetaNetX MNXR104964.
- ATP [cytosol] + Cadmium [cytosol] + H2O [cytosol] => ADP [cytosol] + Cadmium [periplasm] + H+ [cytosol] + Phosphate [cytosol]. Cadmium (Cd+2) ABC transporter (periplasm) (EC 3.6.3.46, 3.6.3.3), encoded by zntA. Rhea 12134, 12135; MetaNetX MNXR96495.
- Cadmium [periplasm] => Cadmium [cytosol]. Cadmium (+2) transport in via permease (no H+), encoded by Y7U_RS15760. Rhea 28709, 28708; MetaNetX MNXR96499.
- Cadmium [cytosol] + H+ [periplasm] => Cadmium [periplasm] + H+ [cytosol]. Cadmium (Cd+2) transport out via proton antiport (periplasm), encoded by fieF or Y7U_RS03910. Rhea 28740, 28741; MetaNetX MNXR96497.
- ATP [cytosol] + Co2+ [cytosol] + H2O [cytosol] => ADP [cytosol] + Co2+ [periplasm] + H+ [cytosol] + Phosphate [cytosol]. Cobalt (Co+2) ABC transporter (periplasm), encoded by zntA. Rhea 32782, 32779; MetaNetX MNXR96819.
- Co2+ [periplasm] => Co2+ [cytosol]. Cobalt transport in via permease (no H+), encoded by Y7U_RS15760 or Y7U_RS17975. Rhea 28579, 28580; MetaNetX MNXR96821.
- Co2+ [cytosol] + H+ [periplasm] => Co2+ [periplasm] + H+ [cytosol]. Cobalt (Co+2) transport out via proton antiport (periplasm), encoded by Y7U_RS03910 or fieF. MetaNetX MNXR96820.
- H+ [periplasm] + Manganese [cytosol] => H+ [cytosol] + Manganese [periplasm]. Manganese (Mn+2) transport out via proton antiport (periplasm), encoded by fieF or Y7U_RS03910. MetaNetX MNXR101669.
- Manganese [periplasm] => Manganese [cytosol]. Manganese transport in via permease (no H+), encoded by Y7U_RS15760. Rhea 28702, 28699; MetaNetX MNXR101670.
- ATP [cytosol] + H2O [cytosol] + Nickel [cytosol] => ADP [cytosol] + H+ [cytosol] + Nickel [periplasm] + Phosphate [cytosol]. Nickle (Ni+2) ABC transporter (periplasm) (EC 3.6.3.24), encoded by zntA. Rhea 15560, 15559; MetaNetX MNXR101955.
- Nickel [periplasm] => Nickel [cytosol]. Nickel (+2) transport in via permease (no H+), encoded by Y7U_RS17975. Rhea 29833, 29831; MetaNetX MNXR101958.
- H+ [periplasm] + Nickel [cytosol] => H+ [cytosol] + Nickel [periplasm]. Nickle (Ni+2) transport out via proton antiport (periplasm), encoded by fieF or Y7U_RS03910. MetaNetX MNXR101956.
- ATP [cytosol] + H2O [cytosol] + Nickel [periplasm] => ADP [cytosol] + H+ [cytosol] + Nickel [cytosol] + Phosphate [cytosol]. Nickel transport via ABC system (uptake, periplasm) (EC 3.6.3.24), encoded by (Y7U_RS19820 and Y7U_RS19815 and nikC and nikD and nikE) or Y7U_RS22060. Rhea 15557, 15558; MetaNetX MNXR101959.
- H+ [periplasm] + Nitrite [periplasm] <=> H+ [cytosol] + Nitrite [cytosol]. Nitrite transport in via proton symport, reversible (periplasm), encoded by Y7U_RS20360 or Y7U_RS06395. MetaNetX MNXR101984.
- Nitrite [cytosol] + Nitrate [periplasm] => Nitrite [periplasm] + Nitrate [cytosol]. Nitrate transport in via nitrite antiport (periplasm), encoded by Y7U_RS06395 or Y7U_RS07720. Rhea 28746, 28743; MetaNetX MNXR101995.
- H+ [periplasm] + Zinc [cytosol] => H+ [cytosol] + Zinc [periplasm]. Zinc (Zn+2) transport out via proton antiport (periplasm), encoded by fieF or Y7U_RS03910. Rhea 28842, 28840; MetaNetX MNXR105278.
- Zinc [periplasm] => Zinc [cytosol]. Zinc transport in via permease (no H+), encoded by Y7U_RS15760. Rhea 29353, 29351; MetaNetX MNXR105280.
- ATP [cytosol] + H2O [cytosol] + Zinc [cytosol] => ADP [cytosol] + H+ [cytosol] + Phosphate [cytosol] + Zinc [periplasm]. Zinc (Zn+2) ABC transporter, efflux (periplasm) (EC 3.6.3.5), encoded by zntA. Rhea 20622, 20624; MetaNetX MNXR105277.
- ATP [cytosol] + H2O [cytosol] + Zinc [periplasm] => ADP [cytosol] + H+ [cytosol] + Phosphate [cytosol] + Zinc [cytosol]. Zinc (Zn+2) transport via ABC system (periplasm) (EC 3.6.3.5), encoded by znuA and znuB and znuC. Rhea 29796, 29798; MetaNetX MNXR105281.
- ATP [cytosol] + H2O [cytosol] + Potassium [periplasm] => ADP [cytosol] + H+ [cytosol] + Potassium [cytosol] + Phosphate [cytosol]. Potassium ABC transporter (periplasm) (EC 3.6.3.10, 3.6.3.12), encoded by (Y7U_RS03620 and Y7U_RS03615 and Y7U_RS03610) or (Y7U_RS03620 and Y7U_RS03615 and Y7U_RS03610 and kdpF). Rhea 16777, 16778; MetaNetX MNXR100657.
- H+ [periplasm] + Potassium [cytosol] => H+ [cytosol] + Potassium [periplasm]. Potassium transport out via proton antiport (periplasm), encoded by Y7U_RS06355 or Y7U_RS04375 or Y7U_RS20450 or Y7U_RS00245. Rhea 29470, 29467; MetaNetX MNXR100939.
- H+ [periplasm] + Potassium [periplasm] => H+ [cytosol] + Potassium [cytosol]. Potassium transport in via proton symport (periplasm), encoded by (Y7U_RS06775 and trkA and Y7U_RS17820) or Y7U_RS06540 or (Y7U_RS06775 and trkA and Y7U_RS07165) or trkD. Rhea 28490, 28493; MetaNetX MNXR100951.

Genes: Y7U_RS02965, Y7U_RS02970, Y7U_RS02975, Y7U_RS02980, Y7U_RS19665, Y7U_RS05560, Y7U_RS06355, Y7U_RS16555, zntA, Y7U_RS15760, Y7U_RS00625, copA, Y7U_RS06865, Y7U_RS03910, fieF, Y7U_RS03040, Y7U_RS00790, Y7U_RS08345, Y7U_RS22755, Y7U_RS00780, Y7U_RS00770, Y7U_RS00775, tolC, Y7U_RS03080, Y7U_RS03060, Y7U_RS03070, Y7U_RS03065, Y7U_RS04855, feoB, Y7U_RS17975, Y7U_RS12515, fecB, fecC, fecD, Y7U_RS22285, Y7U_RS22060, Y7U_RS04375, modA, Y7U_RS03985, modC, Y7U_RS12675, Y7U_RS12685, cysW, Y7U_RS17455, Y7U_RS12690, Y7U_RS19820, Y7U_RS19815, nikC, nikD, nikE, Y7U_RS02325, Y7U_RS20360, Y7U_RS06395, Y7U_RS07720, nhaB, nhaA, pstA, Y7U_RS18425, pstC, Y7U_RS18410, Y7U_RS15500, Y7U_RS19725, Y7U_RS08320, Y7U_RS08325, Y7U_RS08330, Y7U_RS08335, Y7U_RS06290, znuA, znuB, znuC, Y7U_RS03620, Y7U_RS03615, Y7U_RS03610, kdpF, Y7U_RS06775, trkA, Y7U_RS17820, Y7U_RS06540, Y7U_RS07165, trkD, Y7U_RS20450, Y7U_RS00245